Complex: KPNB1-SMN1-SNUPN-ZRP1 complex
Species: Homo sapiens
Database: CORUM
Description: Findings that SMN directly interacts with importin beta (KPNB1) and that snurportin1 (SNUPN), SMN, ZPR1, importin beta and TMG-capped snRNPs form a complex indicates that SMN may be imported into the nucleus along with the snRNPs. In gel filtration assays, KPNB1, SMN1, SNUPN and ZRP1 co-migrate in the 400-500 kDa region.
Synonyms: KPNB1-SMN1-SNUPN-ZNF259 complex
Functions: nucleus; cytoplasm; RNA import into nucleus
Cell line: HeLa cells
Purification: anti tag coimmunoprecipitation; molecular sieving
Reference: PMID 12095920

Subunits (4):
- SNUPN (snurportin 1): Snurportin-1
- SMN1 (survival of motor neuron 1, telomeric): Survival motor neuron protein
- KPNB1 (karyopherin subunit beta 1): Importin subunit beta-1
- ZPR1 (ZPR1 zinc finger): Zinc finger protein ZPR1
